EC 2.7.1.170: anhydro-N-acetylmuramic acid kinase (BRENDA)
Synonyms: 1,6-anhydro-N-acetylmuramic acid kinase, anhMurNAc kinase, anhydro-N-acetylmuramic acid kinase, AnmK, YdhH
MetaCyc pathways: peptidoglycan recycling I; peptidoglycan recycling II

Protein:
- Escherichia coli, Escherichia coli MG1655 [Uehara 2005, Uehara 2006]
- anmK (P77570) (gene anmK); Escherichia coli [Bacik 2016, Dai 2015]
- anmK (Q8EHB5) (gene anmK); Shewanella oneidensis, Shewanella oneidensis MR-1 / ATCC 700550 [Dai 2015]
- anmK (Q9I5Q5); Pseudomonas aeruginosa [Bacik 2011]
- anmK (Q9I5Q5) (gene anmK); Pseudomonas aeruginosa [Bacik 2016, Bacik 2014]

Reaction and mechanism:
- ATP + 1,6-anhydro-N-acetyl-beta-muramate + H2O = ADP + N-acetylmuramate 6-phosphate (catalytic mechanism, molecular docking, dynamics simulation); Escherichia coli, Shewanella oneidensis [Dai 2015]
- ATP + 1,6-anhydro-N-acetyl-beta-muramate + H2O = ADP + N-acetylmuramate 6-phosphate (reaction mechanism, structure-function analysis, overview. A one-step catalytic mechanism is proposed that involves attack of water at the anomeric center leading to cleavage of the 1,6-anhydro ring and phosphoryl transfer. The reaction inverts the anomeric center of MurNAc. Transient formation of an intermediate (MurNAc) in a two-step mechanism may also be possible. It is also possible that the gamma-phosphate leaves the ATP as a transient metaphosphate prior to the anhydro-bond cleavage); Pseudomonas aeruginosa [Bacik 2014]
- ATP + 1,6-anhydro-N-acetyl-beta-muramate + H2O = ADP + N-acetylmuramate 6-phosphate (the oxygen of 1,6-anhydro-N-acetyl-beta-muramate, that is to be phosphorylated, is trapped in the anhydro ring structure and must first be cleaved prior to phosphorylation. In order to do this, Asp182 is predicted to act as a base to deprotonate a water molecule and enhance its nucleophilicity. The water would then attack the anomeric carbon of the sugar concomitant with transfer of the gamma-phosphate of ATP. The lone pair electrons from the O5 position would assume partial double-bond characteristics and stabilize the oxocarbenium ion that would otherwise develop, with the anomeric carbon adopting an axial conformation in the product acetylmuramate 6-phosphate, catalytic role of the conserved residue Asp182 residue in catalysis); Pseudomonas aeruginosa [Bacik 2016]

Natural substrates and products:
- AnmK is an unusual sugar kinase that both cleaves and phosphorylates its 1,6-anhMurNAc substrate; Pseudomonas aeruginosa [Bacik 2014]
- ATP + 1,6-anhydro-N-acetyl-beta-muramate + H2O -> ADP + N-acetyl-beta-muramate 6-phosphate + H+; Pseudomonas aeruginosa, Escherichia coli, Shewanella oneidensis, Shewanella oneidensis MR-1 / ATCC 700550 [Bacik 2014, Dai 2015]
- ATP + 1,6-anhydro-N-acetyl-beta-muramate + H2O -> ADP + N-acetyl-beta-muramate 6-phosphate + H+ (1,6-anhydro-N-acetyl-beta-muramate is a breakdown product of bacterial peptidoglycan in many Gram-negative bacteria, it is released from murein tripeptide); Pseudomonas aeruginosa, Escherichia coli [Bacik 2016]

Substrates and products:
- AnmK does not phosphorylate N-acetyl-muramate; Escherichia coli, Escherichia coli MG1655 [Uehara 2005]
- AnmK is active only against 1,6-anhydro-N-acetyl-beta-muramate and not against 1,6-anhydro-N-acetylmuramyl peptides; Pseudomonas aeruginosa [Bacik 2011]
- the enzyme utilizes an unusual mechanism whereby the sugar substrate is both cleaved and phosphorylated. N-acetylmuramate cannot be used as a substrate for AnmK; Pseudomonas aeruginosa, Escherichia coli [Bacik 2016]
- ATP + 1,6-anhydro-N-acetyl-beta-muramate + H2O -> ADP + N-acetyl-beta-muramate 6-phosphate + H+; Escherichia coli, Escherichia coli MG1655, Pseudomonas aeruginosa [Uehara 2005, Uehara 2006, Bacik 2011, Bacik 2016]
- ATP + 1,6-anhydro-N-acetyl-beta-muramate + H2O -> ADP + N-acetyl-beta-muramate 6-phosphate + H+ (sugar substrate binding structure, overview); Pseudomonas aeruginosa [Bacik 2014]

Cofactors:
- enzyme AnmK adopts an open conformation in solution in the absence of ligand and that it remains in this open state after binding nonhydrolyzable ATP analogue adenosine 5'-(beta,gamma-methylene)triphosphate (AMPPCP); Pseudomonas aeruginosa [Bacik 2014]
- ATP; Pseudomonas aeruginosa, Escherichia coli, Shewanella oneidensis [Bacik 2016, Bacik 2014, Dai 2015]

Metals and ions:
- Mg2+ (required); Escherichia coli, Pseudomonas aeruginosa, Shewanella oneidensis [Uehara 2005, Bacik 2011, Bacik 2016, Dai 2015]
- Mg2+ (required, binding structure, overview); Pseudomonas aeruginosa [Bacik 2014]

Inhibitors (-):
- AnmK is not inhibited by N-acetyl-beta-muramate 6-phosphate; Escherichia coli [Uehara 2005]
- no inhibition by N-acetylmuramate up to 20 mM; Escherichia coli [Bacik 2016]
- ADP; Escherichia coli, Pseudomonas aeruginosa [Bacik 2016]
- ADP (strong inhibitor of AnmK); Escherichia coli [Uehara 2005]

Ki:
- 0.4 mM for ADP (in 100 mM Tris-HCl (pH 7.5), 20 mM MgCl2, at 37°C); Escherichia coli [Uehara 2005]
- 0.4 mM for ADP (pH and temperature not specified in the publication); Pseudomonas aeruginosa, Escherichia coli [Bacik 2016]

KM:
- 0.2 mM for 1,6-anhydro-N-acetyl-beta-muramate (in 50 mM HEPES, pH 7.5, 10 mM MgCl2, and 50 mM KCl, at 37°C); Pseudomonas aeruginosa [Bacik 2011]
- 0.2 mM for 1,6-anhydro-N-acetyl-beta-muramate (pH and temperature not specified in the publication); Pseudomonas aeruginosa [Bacik 2016]
- 1 mM for 1,6-anhydro-N-acetyl-beta-muramate (in 100 mM Tris-HCl (pH 7.5), 20 mM MgCl2, at 37°C); Escherichia coli [Uehara 2005]
- 1 mM for 1,6-anhydro-N-acetyl-beta-muramate (pH and temperature not specified in the publication); Escherichia coli [Bacik 2016]
- 1 mM for ATP (in 100 mM Tris-HCl (pH 7.5), 20 mM MgCl2, at 37°C); Escherichia coli [Uehara 2005]
- 1 mM for ATP (pH and temperature not specified in the publication); Escherichia coli [Bacik 2016]

kcat:
- 7000 s-1 for 1,6-anhydro-N-acetyl-beta-muramate (pH and temperature not specified in the publication); Escherichia coli [Bacik 2016]

Function:
- analysis of structures of enzyme AnmK bound to the reaction product ADP and the substrate anhMurNAc as well as the positioning of a conserved aspartate residue (Asp182) in the active site, prediction of a mechanism of catalysis for this enzyme. Conformational dynamics of AnmK during its catalytic cycle from subsequent structural studies of AnmK in the open conformation as well as small-angle X-ray scattering analysis of the enzyme. In solution the enzyme may adopt an open conformation when bound to either AMPPCP or without nucleotide present, while it adopts a more compact globular conformation in the presence of ADP, suggestive of a closed state. Dramatic conformational dynamics for AnmK, whereby it cycles between a closed catalytically competent state and an open state that likely facilitates substrate binding and product departure; Pseudomonas aeruginosa [Bacik 2016]
- the peptidoglycan recycling enzyme 1,6-anhydro-N-acetylmuramic acid kinase from Pseudomonas aeruginosa undergoes large conformational changes during its catalytic cycle, with its two domains rotating apart by up to 32° around two hinge regions to expose an active site cleft into which the substrates 1,6-anhydroMurNAc and ATP can bind. Ligand binding at the active site of AnmK coordinates its conformational itinerary; Pseudomonas aeruginosa [Bacik 2014]
- three dimensional structure analysis, comparison with levoglucan kinase and AnmK-like enzymes, overview; Escherichia coli [Dai 2015]
- evolution (1,6-anhydro-N-acetylmuramic acid kinase (AnmK) and levoglucosan kinase (LGK) share significant sequence homology (30-40%) and form a subfamily of anhydrosugar kinases in the sugar kinase family, which is itself part of a larger superfamily of ATPase domain containing proteins (sugar kinase/heat shock protein 70/actin superfamily) that contain conserved structural motifs including the ATP binding domain and an interdomain hinge region that allows the two major domains to rotate relative to each other); Pseudomonas aeruginosa, Escherichia coli [Bacik 2016]
- evolution (althoughAnmKadopts a two-domain fold that is structurally similar to proteins of the hexokinase-hsp70-actin superfamily, 1,6-anhydrosugar kinases are mechanistically unique in that they catalyze both the hydrolysis of the 1,6-anhydro ring and the transfer of the gamma-phosphate group from ATP to O6 of sugar substrates); Pseudomonas aeruginosa [Bacik 2014]
- evolution (phylogenetic analysis and comparison of 1,6-anhydro-N-acetylmuramic acid kinase with levoglucan kinase and AnmK-like enzymes, molecular docking, dynamics simulation, and homology modelling, overview. AnmK and LGK are conserved proteins, and 187Asp, 212Asp are enzymatic residues, respectively); Escherichia coli, Shewanella oneidensis [Dai 2015]
- metabolism (1,6-anhydro-N-acetylmuramic acid is produced during peptidoglucan degeneration by transglycosylases, e.g. AmpD or NagZ. The AnmK reaction product N-acetylmuramate 6-phosphate returns into peptidoglycan recycling); Escherichia coli [Bacik 2016]
- physiological function (MurQ and AnmK kinase are required for utilization of 1,6-anhydro-N-acetyl-beta-muramate derived either from cell wall murein or imported from the medium); Escherichia coli [Uehara 2006]
- physiological function (enzyme AnmK has plays a role in bacterial resistance to the antibiotic fosfomycin, a classical broad-spectrum antibiotic); Pseudomonas aeruginosa, Escherichia coli [Bacik 2016]

Localisation:
- cytoplasm; Escherichia coli [Uehara 2005]

Variants:
- D182A (site-directed mutagenesis, inactive catalytic site mutant); Pseudomonas aeruginosa [Bacik 2016]
- D182N (site-directed mutagenesis, inactive catalytic site mutant); Pseudomonas aeruginosa [Bacik 2016]

Subunits:
- open and closed ligand-bound enzyme structure, overview; Pseudomonas aeruginosa [Bacik 2014]
- dimer (the enzyme structure exhibits two major domains separated by a deep hinge region with the nucleotide and sugar binding near the hinge. The protein forms a dimer, with extensive interactions between the two monomers); Pseudomonas aeruginosa [Bacik 2016]
- homodimer (x-ray crystallography); Pseudomonas aeruginosa [Bacik 2011]

Molecular weight:
- 39500 Da (calculated from amino acid sequence); Escherichia coli [Uehara 2005]
- 40000 Da (SDS-PAGE); Escherichia coli [Uehara 2005]

pH optimum:
- 10; Escherichia coli [Bacik 2016]
- 10 (from no activity at pH 4.5 and 5% of the maximum activity at pH 6.0, the activity continues to increase to pH 10.0); Escherichia coli [Uehara 2005]

Crystal structure:
- analysis of several crystal structures; Pseudomonas aeruginosa [Bacik 2016]
- AnmK in complex with 1,6-anhydro-N-acetylmuramic acid and ADP, hanging drop vapor diffusion method, using 25% (w/v) polyethylene glycol 4000, 0.2 M (NH4)2SO4, and 0.1 M tri-sodium citrate (pH 5.6); Pseudomonas aeruginosa [Bacik 2011]
- crystal structure analysis; Escherichia coli [Bacik 2016]
- purified recombinant enzyme bound to a nonhydrolyzable ATP analogue (AMPPCP) and 1,6-anhydroMurNAc, hanging drop vapor diffusion method, for enzyme AnmK bound to AMPPCP, 6.5 mg/ml protein in 600 mM NaCl, 2 mM AMPPCP, 4 mM MgCl2, 0.5 mM TCEP, and 20 mM Tris, pH 8.0, is mixed with an equal volume of mother liquor containing 26% PEG 4000, 0.2 M MgCl2, 0.1 M Tris, pH 9.0, for enzyme AnmK bound to AMPPCP and the anhMurNAc sugar, AnmK s first co-crystallized with AMPPCP by mixing equal volumes of mother liquor containing 24% PEG 4000, 0.2 M MgCl2, 0.1 M Tris, pH 8.2, with the enzyme at 6.5 mg/ml in 600 mM NaCl, 2 mM AMPPCP, 4 mM MgCl2, 0.5 mM TCEP, 20 mM Tris, pH 8.0, a single crystal of the AnmK-AMPPCP complex is then transferred to a drop of reservoir buffer supplemented with 8 mM anhMurNAc, 2 mM AMPPCP, and 4 mM MgCl2 and soaked for 1 h, at room temperature, X-ray diffraction structure determination and analysis at 1.67-1.84 A resolution; Pseudomonas aeruginosa [Bacik 2014]

Cloning:
- expressed in Escherichia coli BL21(DE3) cells; Escherichia coli [Uehara 2005]
- expressed in Escherichia coli BL21(DE3) Gold cells; Pseudomonas aeruginosa [Bacik 2011]
- gene anmK, phylogenetic analysis and tree; Escherichia coli [Dai 2015]
- gene anmK, recombinant expression in Escherichia coli; Pseudomonas aeruginosa [Bacik 2016]
- gene anmK, recombinant expression in Escherichia coli strain BL21(DE3) GOLD; Pseudomonas aeruginosa [Bacik 2014]
- phylogenetic analysis; Shewanella oneidensis [Dai 2015]

Purification:
- DEAE-Sephacel column chromatography, hydroxylapatite column chromatography, and Mono Q column chromatography; Escherichia coli [Uehara 2005]
- Ni-NTA-agarose column chromatography and gel filtration; Pseudomonas aeruginosa [Bacik 2011]
- recombinant enzyme from Escherichia coli strain BL21(DE3) GOLD by metal affinity chromatography, gel filtration, and ultrafiltration; Pseudomonas aeruginosa [Bacik 2014]

Names used:
- 1,6-anhydro-N-acetylmuramic acid kinase; Pseudomonas aeruginosa, Escherichia coli, Shewanella oneidensis [Bacik 2011, Bacik 2016, Bacik 2014, Dai 2015]
- anhMurNAc kinase; Escherichia coli [Uehara 2005]
- anhydro-N-acetylmuramic acid kinase; Escherichia coli [Uehara 2005]
- AnmK; Escherichia coli, Pseudomonas aeruginosa, Shewanella oneidensis [Uehara 2005, Uehara 2006, Bacik 2011, Bacik 2016, Bacik 2014, Dai 2015]
- YdhH; Escherichia coli [Uehara 2005]

References:
[Uehara 2005] Uehara, T.; Suefuji, K.; Valbuena, N.; Meehan, B.; Donegan, M.; Park, J.T. Recycling of the anhydro-N-acetylmuramic acid derived from cell wall murein involves a two-step conversion to N-acetylglucosamine-phosphate (2005), J. Bacteriol., 187, 3643-3649.
[Uehara 2006] Uehara, T.; Suefuji, K.; Jaeger, T.; Mayer, C.; Park, J.T. MurQ etherase is required by Escherichia coli in order to metabolize anhydro-N-acetylmuramic acid obtained either from the environment or from its own cell wall (2006), J. Bacteriol., 188, 1660-1662.
[Bacik 2011] Bacik, J.P.; Whitworth, G.E.; Stubbs, K.A.; Yadav, A.K.; Martin, D.R.; Bailey-Elkin, B.A.; Vocadlo, D.J.; Mark, B.L. Molecular basis of 1,6-anhydro bond cleavage and phosphoryl transfer by Pseudomonas aeruginosa 1,6-anhydro-N-acetylmuramic acid kinase (2011), J. Biol. Chem., 286, 12283-12291.
[Bacik 2016] Bacik, J.P.; Jarboe, L.R. Bioconversion of anhydrosugars: emerging concepts and strategies (2016), IUBMB Life, 68, 700-708.
[Bacik 2014] Bacik, J.P.; Tavassoli, M.; Patel, T.R.; McKenna, S.A.; Vocadlo, D.J.; Khajehpour, M.; Mark, B.L. Conformational itinerary of Pseudomonas aeruginosa 1,6-anhydro-N-acetylmuramic acid kinase during its catalytic cycle (2014), J. Biol. Chem., 289, 4504-4514.
[Dai 2015] Dai, J.; Qu, H.; Yu, Z.; Yang, J.; Zhang, H. Computational analysis of AnmK-like kinase: New insights into the cell wall metabolism of fungi (2015), J. Theor. Biol., 379, 59-65.